Pathway figure: Cancer-associated fibroblasts modulate growth factor signaling and extracellular matrix remodeling to regulate tumor metastasis
Paper: Cancer-associated fibroblasts modulate growth factor signaling and extracellular matrix remodeling to regulate tumor metastasis. Begum Erdogan, et al. Biochem Soc Trans. ;45(1):229-236. PMC5371349, Figure 3
Text mining of the figure suggests these Mus musculus genes: Rhoa, Twist1, Caf

Caption: In addition, activation of the TGF-β canonical pathway can induce transcriptional regulation of Snail1 and Twist1 target genes, resulting in increased contractility of CAFs. Activation of both pathways leads to an altered ECM environment that enhances cell migration and invasion of cancer cells.
